Left side:
- N-acetyltyramine: CHEBI:125610; formula C10H13NO2, charge 0; SMILES CC(=O)NCCc1ccc(O)cc1
- reduced [NADPH--hemoprotein reductase]: GENERIC:11964; reactive part FMNH2 (CHEBI:57618)
- O2 [dioxygen]: CHEBI:15379; formula O2, charge 0; SMILES O=O
Right side:
- N-acetyldopamine: CHEBI:125678; formula C10H13NO3, charge 0; SMILES CC(=O)NCCc1ccc(O)c(O)c1
- oxidized [NADPH--hemoprotein reductase]: GENERIC:11965; reactive part FMN (CHEBI:58210)
- H2O [water]: CHEBI:15377; formula H2O, charge 0; SMILES O
- H(+) [hydron]: CHEBI:15378; formula H, charge 1; SMILES [H+]
Reaction SMILES (left to right): CC(=O)NCCC1=CC=C(O)C=C1.CC1=C(C)C=C2C(=C1)NC1=C(NC(=O)NC1=O)N2C[C@H](O)[C@H](O)[C@H](O)COP(=O)([O-])[O-].O=O>>CC(=O)NCCC1=CC(O)=C(O)C=C1.CC1=C(C)C=C2C(=C1)/N=C1/C(=O)[N-]C(=O)N=C1N2C[C@H](O)[C@H](O)[C@H](O)COP(=O)([O-])[O-].[H]O[H].[H+]
Status: approved, chemically balanced.

Literature: PMID:38835170

These participants make up RHEA:80971: N-acetyltyramine + reduced [NADPH--hemoprotein reductase] + O2 = N-acetyldopamine + oxidized [NADPH--hemoprotein reductase] + H2O + H(+)
